TRS120 (SGD:S000002815)
GO-CAM causal activity model. Organism: Saccharomyces cerevisiae S288C.

Annotated activities:
- TRS120 acts in intra-Golgi vesicle-mediated transport [mutant phenotype: PMID 11239471]
- TRS120 acts in early endosome to Golgi transport [mutant phenotype: PMID 16314430]
Other statements:
- TRS120 (contributes to guanyl-nucleotide exchange factor activity) [mutant phenotype: PMID 17041589]
- TRS120 (located in early endosome) [direct assay: PMID 16314430]
- TRS120 (located in trans-Golgi network) [direct assay: PMID 16314430]
- TRS120 (part of TRAPPII protein complex) [direct assay: PMID 11239471]